CXCR4-mediated signaling events (part 3 of 4)
Source: NCI Pathway Interaction Database, through Pathway Commons. Organism: Homo sapiens.
These relations were computed from reaction records, so a cited paper may support only one of the underlying steps.

Network:
- PDGFRB changes the state of ABI1 [PMID 1374684, 1381348, 1652056, 2466336, 2833705, 7543144 and 163 more]; ABI2, WASF1 [PMID 1374684, 1381348, 1652056, 2466336, 2833705, 7543144 and 151 more]; ADAP1 [PMID 1652056, 7982920, 8052307, 9029085, 9307042, 9593664 and 24 more]; AKT1 [PMID 1374684, 1381348, 1652056, 2466336, 2833705, 7543144 and 188 more]; AKT2 [PMID 1374684, 1381348, 1652056, 2466336, 2833705, 7543144 and 152 more]; AKT3 [PMID 1374684, 1381348, 1652056, 2466336, 2833705, 7543144 and 147 more]; APC, ARHGEF4 [PMID 1652056, 7982920, 8052307, 9029085, 9307042, 9593664 and 24 more]; ARAP3 [PMID 1652056, 7982920, 8052307, 9029085, 9307042, 9593664 and 24 more]; ARF6 [PMID 1652056, 7982920, 8052307, 9029085, 9307042, 9593664 and 27 more]; ARFGAP1 [PMID 1708307, 8125934, 8316840, 8903320, 9115251, 9388229 and 14 more]; BRK1, CYFIP2, NCKAP1, WASF2 [PMID 1374684, 1381348, 1652056, 2466336, 2833705, 7543144 and 159 more]; BTK [PMID 1374684, 1381348, 1652056, 2466336, 2833705, 7543144 and 159 more]; CALM1, CALM2, CALM3 [PMID 1708307, 8125934, 8316840, 8903320, 9115251, 9398617 and 16 more]; CHN2 [PMID 1708307, 8125934, 8316840, 8903320, 9115251, 9398617 and 14 more]; CYTH1 [PMID 1652056, 7982920, 8052307, 9029085, 9072969, 9307042 and 25 more]; CYTH2 [PMID 1652056, 7982920, 8052307, 9029085, 9072969, 9307042 and 27 more]; CYTH3 [PMID 1652056, 7982920, 8052307, 9029085, 9072969, 9307042 and 28 more]; DOK1 [PMID 1652056, 7982920, 8052307, 9029085, 9307042, 9593664 and 26 more]; EPS8 [PMID 1652056, 7982920, 8052307, 9029085, 9307042, 9593664 and 29 more]; GAB1 [PMID 1374684, 1381348, 1652056, 2466336, 2833705, 7543144 and 147 more]; GSN [PMID 1652056, 7982920, 8052307, 8744948, 9029085, 9307042 and 24 more]; HRAS [PMID 1371879, 1377053, 1379346, 1549362, 1569084, 1652056 and 214 more]; ITK [PMID 1374684, 1381348, 1652056, 2466336, 2833705, 7543144 and 147 more]; KRAS [PMID 1371879, 1377053, 1569084, 1708307, 1721591, 1898771 and 128 more]; MTOR [PMID 1652056, 7982920, 8052307, 9029085, 9307042, 9593664 and 27 more]; NFATC2 [PMID 1708307, 8125934, 8316840, 8903320, 9115251, 9398617 and 14 more]; NRAS [PMID 1371879, 1377053, 1379346, 1569084, 1708307, 1721591 and 136 more]; PDPK1 [PMID 1374684, 1381348, 1652056, 2466336, 2833705, 7543144 and 146 more]; PIK3CA [PMID 1652056, 7637810, 7982920, 8052307, 8086421, 8090789 and 32 more]; PIK3CB, PIK3CG, PIK3R6 [PMID 7637810, 8086421, 8090789, 8382774, 9637919, 9722546 and 5 more].
- PDGFRB changes the state of PIK3R1 [PMID 7637810, 8086421, 8090789, 8382774, 9637919, 9722546 and 6 more]; PRKCA [PMID 1708307, 8125934, 8316840, 8319594, 8486706, 8903320 and 22 more]; PRKCB, PRKCG [PMID 1708307, 8125934, 8316840, 8319594, 8903320, 9115251 and 16 more]; PRKCD [PMID 1708307, 7935392, 8125934, 8316840, 8319594, 8903320 and 20 more]; PRKCE [PMID 1708307, 7737351, 8125934, 8316840, 8319594, 8486706 and 20 more]; PRKCH [PMID 1708307, 8125934, 8316840, 8319594, 8903320, 9115251 and 14 more]; PRKCQ [PMID 1708307, 3919143, 8125934, 8316840, 8319594, 8903320 and 20 more]; PRRT2 [PMID 1708307, 8125934, 8316840, 8903320, 9115251, 9398617 and 15 more]; RAC1 [PMID 1374684, 1381348, 1652056, 2466336, 2833705, 7543144 and 254 more]; RASGRP1 [PMID 1708307, 8125934, 8316840, 8903320, 9115251, 9398617 and 15 more]; RASGRP2 [PMID 1708307, 8125934, 8316840, 8903320, 9115251, 9398617 and 15 more]; RRAS [PMID 1708307, 8125934, 8316840, 8903320, 9115251, 9228027 and 22 more]; SGK1 [PMID 1652056, 7982920, 8052307, 9029085, 9307042, 9593664 and 25 more]; SOS1 [PMID 1374684, 1381348, 1652056, 2466336, 2833705, 7543144 and 167 more]; TRPC3 [PMID 1708307, 8125934, 8316840, 8903320, 9115251, 9398617 and 14 more]; VAV2 [PMID 1374684, 1381348, 1652056, 2466336, 2833705, 7543144 and 155 more].
- PDPK1 changes the state of AKT1 [PMID 7637810, 8524413, 8617294, 8978681, 9065430, 9094314 and 1405 more].
- PIK3CA changes the state of ABI1 [PMID 1374684, 1381348, 1652056, 2466336, 2833705, 7543144 and 164 more]; ABI2, WASF1 [PMID 1374684, 1381348, 1652056, 2466336, 2833705, 7543144 and 152 more]; ADAP1 [PMID 1652056, 7982920, 8052307, 8744948, 9029085, 9307042 and 26 more]; AKT1 [PMID 1374684, 1381348, 1652056, 2466336, 2833705, 7543144 and 701 more]; AKT2 [PMID 1374684, 1381348, 1652056, 2466336, 2833705, 7543144 and 152 more]; AKT3 [PMID 1374684, 1381348, 1652056, 2466336, 2833705, 7543144 and 145 more]; APC, ARHGEF4 [PMID 1652056, 7982920, 8052307, 8744948, 9029085, 9307042 and 26 more]; ARAP3 [PMID 1652056, 7982920, 8052307, 8744948, 9029085, 9307042 and 26 more]; ARF6 [PMID 1652056, 7982920, 8052307, 8744948, 9029085, 9307042 and 40 more]; BRK1, CYFIP2, NCKAP1, WASF2 [PMID 1374684, 1381348, 1652056, 2466336, 2833705, 7543144 and 160 more]; BTK [PMID 1374684, 1381348, 1652056, 2466336, 2833705, 7543144 and 164 more]; CDC42 [PMID 12554777, 17056591]; CYTH1 [PMID 1652056, 7982920, 8052307, 8744948, 9029085, 9072969 and 27 more]; CYTH2 [PMID 1652056, 7982920, 8052307, 8744948, 9029085, 9072969 and 29 more]; CYTH3 [PMID 1652056, 7982920, 8052307, 8744948, 9029085, 9072969 and 30 more]; DOK1 [PMID 1652056, 7982920, 8052307, 8744948, 9029085, 9307042 and 27 more]; EPS8 [PMID 1652056, 7982920, 8052307, 8744948, 9029085, 9307042 and 31 more]; GAB1 [PMID 1374684, 1381348, 1652056, 2466336, 2833705, 7543144 and 148 more]; GSN [PMID 1652056, 7982920, 8052307, 8744948, 9029085, 9307042 and 25 more]; HRAS [PMID 1549362, 1652056, 2116237, 2121370, 2833817, 7637787 and 57 more]; ITK [PMID 1374684, 1381348, 1652056, 2466336, 2833705, 7543144 and 148 more]; MTOR [PMID 1652056, 7982920, 8052307, 8744948, 9029085, 9307042 and 29 more]; PDPK1 [PMID 1374684, 1381348, 1652056, 2466336, 2833705, 7543144 and 148 more]; PRKCZ [PMID 1334462, 2196173, 7737351, 9029085, 10082559, 10891480 and 5 more]; RAC1 [PMID 1374684, 1381348, 1652056, 2466336, 2833705, 7543144 and 277 more]; SGK1 [PMID 1652056, 7982920, 8052307, 8744948, 9029085, 9307042 and 27 more]; SOS1 [PMID 1374684, 1381348, 1652056, 2466336, 2833705, 7543144 and 168 more]; VAV2 [PMID 1374684, 1381348, 1652056, 2466336, 2833705, 7543144 and 157 more].
- PIK3CB changes the state of ABI1 [PMID 1374684, 1381348, 1652056, 2466336, 2833705, 7543144 and 163 more]; ABI2, WASF1 [PMID 1374684, 1381348, 1652056, 2466336, 2833705, 7543144 and 151 more]; ADAP1 [PMID 1652056, 7982920, 8052307, 9029085, 9307042, 9593664 and 24 more]; AKT1 [PMID 1374684, 1381348, 1652056, 2466336, 2833705, 7543144 and 185 more]; AKT2 [PMID 1374684, 1381348, 1652056, 2466336, 2833705, 7543144 and 149 more]; AKT3 [PMID 1374684, 1381348, 1652056, 2466336, 2833705, 7543144 and 144 more]; APC, ARHGEF4 [PMID 1652056, 7982920, 8052307, 9029085, 9307042, 9593664 and 24 more]; ARAP3 [PMID 1652056, 7982920, 8052307, 9029085, 9307042, 9593664 and 24 more]; ARF6 [PMID 1652056, 7982920, 8052307, 9029085, 9307042, 9593664 and 27 more]; BRK1, CYFIP2, NCKAP1, WASF2 [PMID 1374684, 1381348, 1652056, 2466336, 2833705, 7543144 and 159 more]; BTK [PMID 1374684, 1381348, 1652056, 2466336, 2833705, 7543144 and 159 more]; CYTH1 [PMID 1652056, 7982920, 8052307, 9029085, 9072969, 9307042 and 25 more]; CYTH2 [PMID 1652056, 7982920, 8052307, 9029085, 9072969, 9307042 and 27 more]; CYTH3 [PMID 1652056, 7982920, 8052307, 9029085, 9072969, 9307042 and 28 more]; DOK1 [PMID 1652056, 7982920, 8052307, 9029085, 9307042, 9593664 and 25 more]; EPS8 [PMID 1652056, 7982920, 8052307, 9029085, 9307042, 9593664 and 29 more]; GAB1 [PMID 1374684, 1381348, 1652056, 2466336, 2833705, 7543144 and 147 more]; GSN [PMID 1652056, 7982920, 8052307, 8744948, 9029085, 9307042 and 24 more]; HRAS [PMID 1549362, 1652056, 2116237, 2121370, 2833817, 7637787 and 55 more]; ITK [PMID 1374684, 1381348, 1652056, 2466336, 2833705, 7543144 and 147 more]; MTOR [PMID 1652056, 7982920, 8052307, 9029085, 9307042, 9593664 and 27 more]; PDPK1 [PMID 1374684, 1381348, 1652056, 2466336, 2833705, 7543144 and 147 more]; PIK3CA [PMID 1652056, 7982920, 8052307, 9029085, 9307042, 9593664 and 23 more]; PRKCZ [PMID 1334462, 2196173, 7737351, 9029085, 10082559, 10891480 and 5 more]; RAC1 [PMID 1374684, 1381348, 1652056, 2466336, 2833705, 7543144 and 194 more]; SGK1 [PMID 1652056, 7982920, 8052307, 9029085, 9307042, 9593664 and 25 more]; SOS1 [PMID 1374684, 1381348, 1652056, 2466336, 2833705, 7543144 and 167 more]; VAV2 [PMID 1374684, 1381348, 1652056, 2466336, 2833705, 7543144 and 155 more].
- PIK3CG changes the state of ABI1 [PMID 1374684, 1381348, 1652056, 2466336, 2833705, 7543144 and 163 more]; ABI2, WASF1 [PMID 1374684, 1381348, 1652056, 2466336, 2833705, 7543144 and 151 more]; ADAP1 [PMID 1652056, 7982920, 8052307, 9029085, 9307042, 9593664 and 24 more]; AKT1 [PMID 1374684, 1381348, 1652056, 2466336, 2833705, 7543144 and 185 more]; AKT2 [PMID 1374684, 1381348, 1652056, 2466336, 2833705, 7543144 and 149 more]; AKT3 [PMID 1374684, 1381348, 1652056, 2466336, 2833705, 7543144 and 144 more]; APC, ARHGEF4 [PMID 1652056, 7982920, 8052307, 9029085, 9307042, 9593664 and 24 more]; ARAP3 [PMID 1652056, 7982920, 8052307, 9029085, 9307042, 9593664 and 24 more]; ARF6 [PMID 1652056, 7982920, 8052307, 9029085, 9307042, 9593664 and 27 more]; BRK1, CYFIP2, NCKAP1, WASF2 [PMID 1374684, 1381348, 1652056, 2466336, 2833705, 7543144 and 159 more]; BTK [PMID 1374684, 1381348, 1652056, 2466336, 2833705, 7543144 and 159 more]; CYTH1 [PMID 1652056, 7982920, 8052307, 9029085, 9072969, 9307042 and 25 more]; CYTH2 [PMID 1652056, 7982920, 8052307, 9029085, 9072969, 9307042 and 27 more]; CYTH3 [PMID 1652056, 7982920, 8052307, 9029085, 9072969, 9307042 and 28 more]; DOK1 [PMID 1652056, 7982920, 8052307, 9029085, 9307042, 9593664 and 25 more]; EPS8 [PMID 1652056, 7982920, 8052307, 9029085, 9307042, 9593664 and 29 more]; GAB1 [PMID 1374684, 1381348, 1652056, 2466336, 2833705, 7543144 and 147 more]; GSN [PMID 1652056, 7982920, 8052307, 8744948, 9029085, 9307042 and 24 more]; HRAS [PMID 1549362, 1652056, 2116237, 2121370, 2833817, 7637787 and 55 more]; ITK [PMID 1374684, 1381348, 1652056, 2466336, 2833705, 7543144 and 147 more]; MTOR [PMID 1652056, 7982920, 8052307, 9029085, 9307042, 9593664 and 27 more]; PDPK1 [PMID 1374684, 1381348, 1652056, 2466336, 2833705, 7543144 and 146 more]; PIK3CA [PMID 1652056, 7982920, 8052307, 9029085, 9307042, 9593664 and 23 more]; PRKCZ [PMID 15630457, 18596232]; RAC1 [PMID 1374684, 1381348, 1652056, 2466336, 2833705, 7543144 and 194 more]; SGK1 [PMID 1652056, 7982920, 8052307, 9029085, 9307042, 9593664 and 25 more]; SOS1 [PMID 1374684, 1381348, 1652056, 2466336, 2833705, 7543144 and 167 more]; VAV2 [PMID 1374684, 1381348, 1652056, 2466336, 2833705, 7543144 and 155 more].
- PIK3R1 changes the state of ABI1 [PMID 1372019, 1374684, 1381348, 1652056, 2466336, 2833705 and 169 more]; ABI2, WASF1 [PMID 1372019, 1374684, 1381348, 1652056, 2466336, 2833705 and 157 more]; ADAP1 [PMID 1652056, 7982920, 8052307, 8744948, 9029085, 9307042 and 26 more]; AKT1 [PMID 1372019, 1374684, 1381348, 1652056, 2466336, 2833705 and 1447 more]; AKT2 [PMID 1372019, 1374684, 1381348, 1652056, 2466336, 2833705 and 157 more]; AKT3 [PMID 1372019, 1374684, 1381348, 1652056, 2466336, 2833705 and 150 more]; APC, ARHGEF4 [PMID 1652056, 7982920, 8052307, 8744948, 9029085, 9307042 and 26 more]; ARAP3 [PMID 1652056, 7982920, 8052307, 8744948, 9029085, 9307042 and 26 more]; ARF6 [PMID 1652056, 7982920, 8052307, 8744948, 9029085, 9307042 and 40 more]; BRK1, CYFIP2, NCKAP1, WASF2 [PMID 1372019, 1374684, 1381348, 1652056, 2466336, 2833705 and 165 more]; BTK [PMID 1372019, 1374684, 1381348, 1652056, 2466336, 2833705 and 169 more]; CDC42 [PMID 7479768, 7673236, 8021274, 8537347, 8649427, 9268338 and 61 more]; CYTH1 [PMID 1652056, 7982920, 8052307, 8744948, 9029085, 9072969 and 27 more]; CYTH2 [PMID 1652056, 7982920, 8052307, 8744948, 9029085, 9072969 and 29 more]; CYTH3 [PMID 1652056, 7982920, 8052307, 8744948, 9029085, 9072969 and 30 more]; DOK1 [PMID 1652056, 7982920, 8052307, 8744948, 9029085, 9307042 and 27 more]; EPS8 [PMID 1652056, 7982920, 8052307, 8744948, 9029085, 9307042 and 31 more]; GAB1 [PMID 1372019, 1374684, 1381348, 1652056, 2466336, 2833705 and 153 more]; GSN, PIK3CA [PMID 1652056, 7982920, 8052307, 8744948, 9029085, 9307042 and 25 more]; HRAS [PMID 1549362, 1652056, 2116237, 2121370, 2833817, 7637787 and 57 more]; ITK [PMID 1372019, 1374684, 1381348, 1652056, 2466336, 2833705 and 153 more]; MTOR [PMID 1652056, 7982920, 8052307, 8744948, 9029085, 9307042 and 29 more]; PDPK1 [PMID 1372019, 1374684, 1381348, 1652056, 2466336, 2833705 and 153 more]; PRKCZ [PMID 1334462, 2196173, 7737351, 9029085, 10082559, 10891480 and 5 more]; RAC1 [PMID 1372019, 1374684, 1381348, 1652056, 2466336, 2833705 and 351 more]; SGK1 [PMID 1652056, 7982920, 8052307, 8744948, 9029085, 9307042 and 27 more]; SOS1 [PMID 1372019, 1374684, 1381348, 1652056, 2466336, 2833705 and 173 more]; VAV2 [PMID 1372019, 1374684, 1381348, 1652056, 2466336, 2833705 and 162 more].
- PIK3R6 changes the state of ABI1 [PMID 1374684, 1381348, 1652056, 2466336, 2833705, 7543144 and 163 more]; ABI2, WASF1 [PMID 1374684, 1381348, 1652056, 2466336, 2833705, 7543144 and 151 more]; ADAP1 [PMID 1652056, 7982920, 8052307, 9029085, 9307042, 9593664 and 24 more]; AKT1 [PMID 1374684, 1381348, 1652056, 2466336, 2833705, 7543144 and 185 more]; AKT2 [PMID 1374684, 1381348, 1652056, 2466336, 2833705, 7543144 and 149 more]; AKT3 [PMID 1374684, 1381348, 1652056, 2466336, 2833705, 7543144 and 144 more]; APC, ARHGEF4 [PMID 1652056, 7982920, 8052307, 9029085, 9307042, 9593664 and 24 more]; ARAP3 [PMID 1652056, 7982920, 8052307, 9029085, 9307042, 9593664 and 24 more]; ARF6 [PMID 1652056, 7982920, 8052307, 9029085, 9307042, 9593664 and 27 more]; BRK1, CYFIP2, NCKAP1, WASF2 [PMID 1374684, 1381348, 1652056, 2466336, 2833705, 7543144 and 159 more]; BTK [PMID 1374684, 1381348, 1652056, 2466336, 2833705, 7543144 and 159 more]; CYTH1 [PMID 1652056, 7982920, 8052307, 9029085, 9072969, 9307042 and 25 more]; CYTH2 [PMID 1652056, 7982920, 8052307, 9029085, 9072969, 9307042 and 27 more]; CYTH3 [PMID 1652056, 7982920, 8052307, 9029085, 9072969, 9307042 and 28 more]; DOK1 [PMID 1652056, 7982920, 8052307, 9029085, 9307042, 9593664 and 25 more]; EPS8 [PMID 1652056, 7982920, 8052307, 9029085, 9307042, 9593664 and 29 more]; GAB1 [PMID 1374684, 1381348, 1652056, 2466336, 2833705, 7543144 and 147 more]; GSN [PMID 1652056, 7982920, 8052307, 8744948, 9029085, 9307042 and 24 more]; HRAS [PMID 1549362, 1652056, 2116237, 2121370, 2833817, 7637787 and 55 more]; ITK [PMID 1374684, 1381348, 1652056, 2466336, 2833705, 7543144 and 147 more]; MTOR [PMID 1652056, 7982920, 8052307, 9029085, 9307042, 9593664 and 27 more]; PDPK1 [PMID 1374684, 1381348, 1652056, 2466336, 2833705, 7543144 and 146 more]; PIK3CA [PMID 1652056, 7982920, 8052307, 9029085, 9307042, 9593664 and 23 more]; RAC1 [PMID 1374684, 1381348, 1652056, 2466336, 2833705, 7543144 and 194 more]; SGK1 [PMID 1652056, 7982920, 8052307, 9029085, 9307042, 9593664 and 25 more]; SOS1 [PMID 1374684, 1381348, 1652056, 2466336, 2833705, 7543144 and 167 more]; VAV2 [PMID 1374684, 1381348, 1652056, 2466336, 2833705, 7543144 and 155 more].
- Each of PLCB1, PLCB2, PLCB3 changes the state of ARFGAP1 [PMID 1319997, 1708307, 2558572, 3144974, 8125934, 8316840 and 21 more]; CALM1, CALM2, CALM3 [PMID 1319997, 1708307, 2558572, 3144974, 8125934, 8316840 and 23 more]; CHN2 [PMID 1319997, 1708307, 2558572, 3144974, 8125934, 8316840 and 21 more]; HRAS [PMID 1319997, 1379346, 1708307, 2558572, 3144974, 7637786 and 51 more]; KRAS [PMID 1319997, 1708307, 2558572, 3144974, 8125934, 8316840 and 23 more]; NFATC2 [PMID 1319997, 1708307, 2558572, 3144974, 8125934, 8316840 and 21 more]; NRAS [PMID 1319997, 1379346, 1708307, 2558572, 3144974, 8125934 and 31 more]; PRKCA [PMID 1319997, 1333955, 1374290, 1376928, 1599430, 1644792 and 68 more]; PRKCB [PMID 1319997, 1333955, 1374290, 1376928, 1599430, 1644792 and 60 more]; PRKCD [PMID 1319997, 1333955, 1374290, 1376928, 1599430, 1644792 and 69 more]; PRKCE [PMID 1319997, 1333955, 1374290, 1376928, 1599430, 1644792 and 60 more]; PRKCG [PMID 1319997, 1333955, 1374290, 1376928, 1599430, 1644792 and 51 more]; PRKCH [PMID 1319997, 1333955, 1374290, 1376928, 1599430, 1644792 and 48 more]; PRKCQ [PMID 1319997, 1333955, 1374290, 1376928, 1599430, 1644792 and 62 more]; PRRT2 [PMID 1319997, 1708307, 2558572, 3144974, 8125934, 8316840 and 22 more]; RASGRP1 [PMID 1319997, 1333955, 1374290, 1376928, 1599430, 1644792 and 63 more]; RASGRP2 [PMID 1319997, 1333955, 1374290, 1376928, 1599430, 1644792 and 57 more]; RRAS [PMID 1319997, 1708307, 2558572, 3144974, 8125934, 8316840 and 29 more]; TRPC3 [PMID 1319997, 1333955, 1374290, 1376928, 1599430, 1644792 and 58 more].
- PLCG1 changes the state of ARFGAP1 [PMID 1319997, 1708307, 2558572, 3144974, 8125934, 8316840 and 23 more]; CALM1, CALM2, CALM3 [PMID 1319997, 1708307, 2558572, 3144974, 8125934, 8316840 and 25 more]; CHN2 [PMID 1319997, 1708307, 2558572, 3144974, 8125934, 8316840 and 23 more]; HRAS [PMID 1319997, 1379346, 1708307, 2558572, 3144974, 7637786 and 53 more]; KRAS [PMID 1319997, 1708307, 2558572, 3144974, 8125934, 8316840 and 25 more]; NFATC2 [PMID 1319997, 1708307, 2558572, 3144974, 8125934, 8316840 and 23 more]; NRAS [PMID 1319997, 1379346, 1708307, 2558572, 3144974, 8125934 and 33 more]; PRKCA [PMID 1319997, 1333955, 1644792, 1708307, 2550068, 2558572 and 62 more]; PRKCB [PMID 1319997, 1333955, 1644792, 1708307, 2550068, 2558572 and 54 more]; PRKCD [PMID 1319997, 1333955, 1644792, 1708307, 2550068, 2558572 and 63 more]; PRKCE [PMID 1319997, 1333955, 1644792, 1708307, 2550068, 2558572 and 54 more]; PRKCG [PMID 1319997, 1333955, 1644792, 1708307, 2550068, 2558572 and 45 more]; PRKCH [PMID 1319997, 1333955, 1644792, 1708307, 2550068, 2558572 and 42 more]; PRKCQ [PMID 1319997, 1333955, 1644792, 1708307, 2550068, 2558572 and 56 more]; PRRT2 [PMID 1319997, 1708307, 2558572, 3144974, 8125934, 8316840 and 24 more]; RASGRP1 [PMID 1319997, 1333955, 1644792, 1708307, 2550068, 2558572 and 57 more]; RASGRP2 [PMID 1319997, 1333955, 1644792, 1708307, 2550068, 2558572 and 51 more]; RRAS [PMID 1319997, 1708307, 2558572, 3144974, 8125934, 8316840 and 31 more]; TRPC3 [PMID 1319997, 1333955, 1644792, 1708307, 2550068, 2558572 and 52 more].
- PLCG2 changes the state of ARFGAP1 [PMID 1319997, 1708307, 2558572, 3144974, 8125934, 8316840 and 21 more]; CALM1, CALM2, CALM3 [PMID 1319997, 1708307, 2558572, 3144974, 8125934, 8316840 and 23 more]; CHN2 [PMID 1319997, 1708307, 2558572, 3144974, 8125934, 8316840 and 21 more]; HRAS [PMID 1319997, 1379346, 1708307, 2558572, 3144974, 7637786 and 51 more]; KRAS [PMID 1319997, 1708307, 2558572, 3144974, 8125934, 8316840 and 23 more]; NFATC2 [PMID 1319997, 1708307, 2558572, 3144974, 8125934, 8316840 and 21 more]; NRAS [PMID 1319997, 1379346, 1708307, 2558572, 3144974, 8125934 and 31 more]; PRKCA [PMID 1319997, 1333955, 1334462, 1374290, 1376928, 1599430 and 71 more]; PRKCB [PMID 1319997, 1333955, 1334462, 1374290, 1376928, 1599430 and 63 more]; PRKCD [PMID 1319997, 1333955, 1334462, 1374290, 1376928, 1599430 and 72 more]; PRKCE [PMID 1319997, 1333955, 1334462, 1374290, 1376928, 1599430 and 63 more]; PRKCG [PMID 1319997, 1333955, 1374290, 1376928, 1599430, 1644792 and 51 more]; PRKCH [PMID 1319997, 1333955, 1374290, 1376928, 1599430, 1644792 and 48 more]; PRKCQ [PMID 1319997, 1333955, 1334462, 1374290, 1376928, 1599430 and 65 more]; PRRT2 [PMID 1319997, 1708307, 2558572, 3144974, 8125934, 8316840 and 22 more]; RASGRP1 [PMID 1319997, 1333955, 1334462, 1374290, 1376928, 1599430 and 66 more]; RASGRP2 [PMID 1319997, 1333955, 1334462, 1374290, 1376928, 1599430 and 60 more]; RRAS [PMID 1319997, 1708307, 2558572, 3144974, 8125934, 8316840 and 29 more]; TRPC3 [PMID 1319997, 1333955, 1334462, 1374290, 1376928, 1599430 and 61 more].
- PTPN11 changes the state of ABI1 [PMID 1374684, 1381348, 1652056, 2466336, 2833705, 7543144 and 163 more]; ABI2, WASF1 [PMID 1374684, 1381348, 1652056, 2466336, 2833705, 7543144 and 151 more]; ADAP1 [PMID 1652056, 7982920, 8052307, 9029085, 9307042, 9593664 and 24 more]; AKT1 [PMID 1374684, 1381348, 1652056, 2466336, 2833705, 7543144 and 193 more]; AKT2 [PMID 1374684, 1381348, 1652056, 2466336, 2833705, 7543144 and 149 more]; AKT3 [PMID 1374684, 1381348, 1652056, 2466336, 2833705, 7543144 and 144 more]; APC, ARHGEF4 [PMID 1652056, 7982920, 8052307, 9029085, 9307042, 9593664 and 24 more]; ARAP3 [PMID 1652056, 7982920, 8052307, 9029085, 9307042, 9593664 and 24 more]; ARF6 [PMID 1652056, 7982920, 8052307, 9029085, 9307042, 9593664 and 27 more]; BRK1, CYFIP2, NCKAP1, WASF2 [PMID 1374684, 1381348, 1652056, 2466336, 2833705, 7543144 and 159 more]; BTK [PMID 1374684, 1381348, 1652056, 2466336, 2833705, 7543144 and 159 more]; CYTH1 [PMID 1652056, 7982920, 8052307, 9029085, 9072969, 9307042 and 25 more]; CYTH2 [PMID 1652056, 7982920, 8052307, 9029085, 9072969, 9307042 and 27 more]; CYTH3 [PMID 1652056, 7982920, 8052307, 9029085, 9072969, 9307042 and 28 more]; DOK1 [PMID 1652056, 7982920, 8052307, 9029085, 9307042, 9593664 and 25 more]; EPS8 [PMID 1652056, 7982920, 8052307, 9029085, 9307042, 9593664 and 29 more]; GAB1 [PMID 1374684, 1381348, 1652056, 2466336, 2833705, 7543144 and 152 more]; GSN [PMID 1652056, 7982920, 8052307, 8744948, 9029085, 9307042 and 24 more]; HRAS [PMID 1371879, 1377053, 1549362, 1569084, 1604323, 1652056 and 177 more]; ITK [PMID 1374684, 1381348, 1652056, 2466336, 2833705, 7543144 and 147 more]; MTOR [PMID 1652056, 7982920, 8052307, 9029085, 9307042, 9593664 and 27 more]; PDPK1 [PMID 1374684, 1381348, 1652056, 2466336, 2833705, 7543144 and 146 more]; PIK3CA [PMID 1652056, 7982920, 8052307, 9029085, 9307042, 9593664 and 25 more]; RAC1 [PMID 1374684, 1381348, 1652056, 2466336, 2833705, 7543144 and 194 more]; SGK1 [PMID 1652056, 7982920, 8052307, 9029085, 9307042, 9593664 and 25 more]; SOS1 [PMID 1374684, 1381348, 1652056, 2466336, 2833705, 7543144 and 171 more]; VAV2 [PMID 1374684, 1381348, 1652056, 2466336, 2833705, 7543144 and 155 more].
- RAC1 changes the state of PAK1 [PMID 8107774, 9764820, 10075701, 10559936, 10791986, 10793146 and 23 more].
- RGS1 changes the state of CD3G, CD4, HLA-DRA, HLA-DRB1, TRAC, TRBC1 [PMID 2470098, 8642247, 9677202, 9692882, 9924026, 12755691 and 2 more]; LCK [PMID 2470098, 8642247, 9677202, 9692882, 9924026, 12590707 and 5 more].
- RICTOR changes the state of AKT1 [PMID 9736715, 10570282, 10574698, 10949937, 11136732, 11313365 and 28 more].
- SOS1 changes the state of ABI1, BRK1, CYFIP2, NCKAP1, WASF2 [PMID 1374684, 1381348, 1652056, 2466336, 2833705, 7543144 and 159 more]; ABI2, WASF1 [PMID 1374684, 1381348, 1652056, 2466336, 2833705, 7543144 and 151 more]; ADAP1 [PMID 1652056, 7982920, 8052307, 9029085, 9307042, 9593664 and 24 more]; AKT1 [PMID 1374684, 1381348, 1652056, 2466336, 2833705, 7543144 and 193 more]; AKT2 [PMID 1374684, 1381348, 1652056, 2466336, 2833705, 7543144 and 149 more]; AKT3 [PMID 1374684, 1381348, 1652056, 2466336, 2833705, 7543144 and 144 more]; APC, ARHGEF4 [PMID 1652056, 7982920, 8052307, 9029085, 9307042, 9593664 and 24 more]; ARAP3 [PMID 1652056, 7982920, 8052307, 9029085, 9307042, 9593664 and 24 more]; ARF6 [PMID 1652056, 7982920, 8052307, 9029085, 9307042, 9593664 and 27 more]; BTK [PMID 1374684, 1381348, 1652056, 2466336, 2833705, 7518558 and 152 more]; CYTH1 [PMID 1652056, 7982920, 8052307, 9029085, 9072969, 9307042 and 25 more]; CYTH2 [PMID 1652056, 7982920, 8052307, 9029085, 9072969, 9307042 and 27 more]; CYTH3 [PMID 1652056, 7982920, 8052307, 9029085, 9072969, 9307042 and 28 more]; DOK1 [PMID 1652056, 7982920, 8052307, 9029085, 9307042, 9593664 and 26 more]; GAB1 [PMID 1374684, 1381348, 1652056, 2466336, 2833705, 7543144 and 147 more]; GSN [PMID 1652056, 7982920, 8052307, 8744948, 9029085, 9307042 and 24 more]; HRAS [PMID 1371879, 1377053, 1379346, 1460037, 1532814, 1549362 and 261 more]; ITK [PMID 1652056, 7518558, 7982920, 8052307, 8629002, 8630736 and 29 more]; MTOR [PMID 1614535, 1652056, 7982920, 8052307, 9029085, 9307042 and 30 more]; PDPK1 [PMID 1374684, 1381348, 1652056, 2466336, 2833705, 7543144 and 146 more]; PIK3CA [PMID 1375946, 1381348, 1652056, 1718989, 7499247, 7513258 and 55 more]; RAC1 [PMID 1374684, 1381348, 1652056, 2466336, 2833705, 7479768 and 369 more]; SGK1 [PMID 1652056, 7982920, 8052307, 9029085, 9307042, 9593664 and 25 more]; VAV2 [PMID 1374684, 1381348, 1652056, 2466336, 2833705, 7543144 and 145 more].